gluconokinase
KEGG ortholog K25031
Symbol: gntK
EC: 2.7.1.12

Reactions catalysed
  ATP + D-Gluconic acid <=> ADP + 6-Phospho-D-gluconate (R01737)

Pathways
  Pentose phosphate pathway (map00030)
  Metabolic pathways (map01100)
  Biosynthesis of secondary metabolites (map01110)
  Microbial metabolism in diverse environments (map01120)
  Carbon metabolism (map01200)

Functional classification
  Enzymes > 2. Transferases > 2.7  Transferring phosphorus-containing groups > 2.7.1  Phosphotransferases with an alcohol group as acceptor > 2.7.1.12  gluconokinase

Genes in model organisms
  Bacillus subtilis subsp. subtilis 168: gntK

Cross-references
  COG: COG1070
  GO: 0046316

References
  Fujita Y et al. Organization and transcription of the gluconate operon, gnt, of Bacillus subtilis. J Biol Chem 261:13744-53 (1986) PMID:3020045
